Curated chemical-gene interactions, Comparative Toxicogenomics Database
Organism: Mammalia

The compound results in decreased activity of protein:
- APEX1, ERCC3, GTF3A, LIG1, MSH2, MSH3, NEIL1, NUDT1, OGG1, PARP1, POLB, XPA (PMID 16677676)
- SLC26A1 (PMID 9925802)

Compound: Cadmium (MeSH D002104)
